Possible Homo sapiens genes, matched automatically to the figure's text: EPHB2, MAPK1, MAPK3, CYBB, DECR1, NFKB1, NOS2, ISYNA1, PTGS2, CCL2

Caption: Brief schematic representation of how oxidative stress, inflammation, and cancer development may be correlated. After the lipopolysaccharide (LPS) inflammatory activation pathway in a macrophage cell, secretory lysosomes () secrete or degrade inflammatory cytokines in regulating cytokines released by immune cells through a feedback mechanism. Phosphorylation of NF-κB activates several enzymes, e.g., cyclooxygenase(COX-2), oxidase, and iNOS, thus inducing the release of prostaglandins (PGE2), O2•− and other molecules like anti-apoptotic factors, cell cycle regulators, adhesion molecules that are likely to be related to tumorogenesis, cancer cell growth and proliferation. The unbalanced increase of the former may lead to tumorogenesis and (among other events) cancer growth and proliferation.
Paper: Gloeothece sp.—Exploiting a New Source of Antioxidant, Anti-Inflammatory, and Antitumor Agents. Helena M. Amaro, et al. Mar Drugs. 2021 Nov;19(11):623. PMC8624295, F1
Pathway figure: Gloeothece sp.—Exploiting a New Source of Antioxidant, Anti-Inflammatory, and Antitumor Agents
